VCAM1: innate immunity interactions
Curated in InnateDB. Organism: Homo sapiens.

CCL17 interacts with VCAM1 (physical association). saturation binding, PMID 12193695
CCL22 interacts with VCAM1 (physical association). saturation binding, PMID 12193695
CCL22 interacts with VCAM1 (physical association; CCL22 dna). saturation binding, PMID 12193695
Complex of 3 interactors (physical association). coimmunoprecipitation, endothelial cell, umbilical vein endothelial cell line, PMID 12082081
Complex of 3 interactors (physical association; VCAM1 dna). electrophoretic mobility supershift assay, endothelial cell, umbilical vein endothelial cell line, PMID 12115600
Complex of 3 interactors (physical association; VCAM1 dna). electrophoretic mobility supershift assay, endothelial cell, umbilical vein endothelial cell line, PMID 12115600; electrophoretic mobility supershift assay, endothelial cell, coronary artery, PMID 18490752
HOXA9 physically interacts with VCAM1 (physical interaction; VCAM1 dna). electrophoretic mobility supershift assay, PMID 22269951
IRF1 interacts with VCAM1 (physical association; VCAM1 dna). electrophoretic mobility supershift assay, endothelial cell, aorta endothelium, PMID 15265939; electrophoretic mobility supershift assay, endothelial cell, umbilical vein endothelial cell line, PMID 12115600; electrophoretic mobility supershift assay, endothelial cell, coronary artery, PMID 18490752; unspecified method, PMID 7537851; unspecified method, PMID 9625761; unspecified method, PMID 11156857
NFKB1 interacts with VCAM1 (physical association; VCAM1 dna). electrophoretic mobility supershift assay, endothelial cell, aorta endothelium, PMID 15265939
RELA interacts with VCAM1 (physical association; VCAM1 dna). electrophoretic mobility supershift assay, endothelial cell, aorta endothelium, PMID 15265939; unspecified method, PMID 10553096; unspecified method, PMID 9625761
VCAM1 interacts with Irf2 (physical association; VCAM1 dna). unspecified method, PMID 9625761; electrophoretic mobility supershift assay, skeletal muscle myoblast, myoblast cell line, PMID 9490737